The Cytotoxic Major Fimbrial Subunit (MrxA) Family (TC 1.C.80)
============================================================

Transporter Classification Database family. Class 1: Channels/Pores; subclass 1.C: Pore-Forming Toxins (Proteins and Peptides).

Banerjee et al. (2006) have purified a fimbrial shaft protein (MrxA) of Xenorhabdus nematophila. The soluble monomeric protein lysed larval hemocytes of Helicoverpa armigera. Osmotic protection of the cells with polyethylene glycol suggested that the 17-kDa MrxA subunit makes pores in the target cell membrane. The internal diameter of the pores was estimated to be >2.9nm. Electron microscopy confirmed the formation of pores by the fimbrial subunit. The MrxA protein oligomerizes in the presence of liposomes. Electrophysiological studies confirmed that MrxA forms large, voltage-gated, passive-diffusion channels in lipid bilayers. (Banerjee et al., 2006).

MrxA is a small protein of 179 aas with an N-terminal hydrophobic peak (residues 1-20) as well as a less hydrophobic central region (residues 100-120). In BLAST searches it retrieves hundreds of fimbrial/pilin/adhesin subunits including the P-pilus rod subunit, PapA, of E. coli, for which the X-ray structure is available (Verger et al., 2007). The mrxA gene has been transferred into the genomes of tobacco and tomato via Agrobacterium-mediated transformation where it was stably expressed. The transgenic plants appeared healthy and phenotypically normal but were toxic to the insects, showing 100 % insect mortality and reduced damage of the transgenic plants (Kumari et al. 2015). Thus this pilin subunit may be used for the control of H. armigera.

The transport reaction catalyzed by MrxA is:

Ions and small molecules (in) Ions and small molecules (out)